Quinones (cpd28018) in ModelSEED biochemistry

formula C6O2R4, charge 0; SMILES *C1=C(*)C(=O)C(*)=C(*)C1=O

MetaCyc Quinones

Formed in:
- O2 + Methane + Reduced-Quinones <=> H2O + Methanol + Quinones (rxn22537, EC 1.14.18.3)
Consumed in:
- Quinate + Quinones <=> 5-Dehydroquinate + Reduced-Quinones (rxn16901, EC 1.1.5.8)
- H+ + Reduced nicotinamide riboside + Quinones <=> N-Ribosylnicotinamide + Reduced-Quinones (rxn17001, EC 1.10.99.2)
- H2O + Phenylacetyl-CoA + 2 Quinones <=> Phenylglyoxylyl-CoA + 2 Reduced-Quinones (rxn17148, EC 1.17.5.1)
- 2 H2S2O3 + Quinones <=> Tetrathionate + Reduced-Quinones (rxn17277, EC 1.8.5.2)
- L-Malate + Quinones <=> Oxaloacetate + Reduced-Quinones (rxn20069, EC 1.1.5.4)
- H+ + NADH-P-OR-NOP + Quinones <=> NAD-P-OR-NOP + Reduced-Quinones (rxn20291, EC 1.6.5.2)
- NADPH + Quinones <=> NADP + Semiquinones (rxn20657, EC 1.6.5.5)
- Cyclic-Alcohols + Quinones <=> Cyclic-Ketones + Reduced-Quinones (rxn21567, EC 1.1.5.7)
- NADH + Quinones <=> NAD + Semiquinones (rxn26449)
- Shikimate + Quinones <=> 3-Dehydroshikimate + Reduced-Quinones (rxn27111, EC 1.1.5.8)
- Glycerol-3-phosphate + Quinones <=> Glycerone-phosphate + Reduced-Quinones (rxn28503, EC 1.1.5.3)
- 2 H+ + 2 e- + Quinones <=> Reduced-Quinones (rxn28535)
- H+ + Reduced nicotinamide riboside + Quinones <=> N-Ribosylnicotinamide (rxn41993, EC 1.10.5.1)
- NADH + H+ + 2 Quinones <=> NAD + 2 Semiquinones (rxn42131)
- NADPH + H+ + 2 Quinones <=> NADP + 2 Semiquinones (rxn42810, EC 1.6.5.5)
- Quinate + Quinones <=> (nothing) (rxn42956, EC 1.1.5.8)
- Shikimate + Quinones <=> (nothing) (rxn46590)
- Cyclic-Alcohols + Quinones <=> Cyclic-Ketones (rxn47032, EC 1.1.5.7)
- 2 H2S2O3 + Quinones <=> Tetrathionate (rxn47262, EC 1.8.5.2)
- H2O + Phenylacetyl-CoA + 2 Quinones <=> 2 Phenylglyoxylyl-CoA (rxn47476, EC 1.17.5.1)
- NADPH + H+ + Quinones <=> NADP (rxn59456)
- H+ + NADH-P-OR-NOP + Quinones <=> NAD-P-OR-NOP (rxn60232)
- H2O + Phenylacetyl-CoA + 2 Quinones <=> Phenylglyoxylyl-CoA (rxn60420)